Organism: Citrus sinensis (Sweet orange) (Citrus aurantium var. sinensis)

Member: Chlorophyllase-1, chloroplastic, gene CHLASE1, UniProt Q9MV14, EC 3.1.1.14
  a chlorophyll + H2O = a chlorophyllide + phytol + H(+) [RHEA:19605]
  Location: Plastid, chloroplast
  Function: Catalyzes the hydrolysis of ester bond in chlorophyll to yield chlorophyllide and phytol.

Pathway: chlorophyll degradation (porphyrin-containing compound metabolism) in Citrus sinensis (Sweet orange) (Citrus aurantium var. sinensis).
